MNXR109655: erythromycin-D,NADPH:oxygen oxidoreductase (12-hydroxylating)

Reaction: H(+) (MNXM1) + erythromycin D (MNXM729710) + O2 (MNXM735438) + NADPH (MNXM738702) = NADP(+) (MNXM5) + erythromycin C (MNXM732481) + H2O (WATER)
Mass and charge balanced.
Compounds:
- H(+) (MNXM1; mnx:PROTON), H, charge 1, SMILES [H+]
- erythromycin D (MNXM729710; chebi:63677), C36H66NO12, charge 1, SMILES CC[C@H]1OC(=O)[C@H](C)[C@@H](O[C@H]2C[C@@](C)(O)[C@@H](O)[C@H](C)O2)[C@H](C)[C@@H](O[C@@H]2O[C@H](C)C[C@H]([NH+](C)C)[C@H]2O)[C@](C)(O)C[C@@H](C)C(=O)[C@H](C)[C@@H](O)[C@H]1C
- O2 (MNXM735438; chebi:15379), O2, charge 0, SMILES O=O
- NADPH (MNXM738702; chebi:57783), C21H26N7O17P3, charge -4, SMILES NC(=O)C1=CN([C@@H]2O[C@H](COP(=O)([O-])OP(=O)([O-])OC[C@H]3O[C@@H](N4C=NC5=C4N=CN=C5N)[C@H](OP(=O)([O-])[O-])[C@@H]3O)[C@@H](O)[C@H]2O)C=CC1
- NADP(+) (MNXM5; chebi:58349), C21H25N7O17P3, charge -3, SMILES NC(=O)C1=CC=C[N+]([C@@H]2O[C@H](COP(=O)([O-])OP(=O)([O-])OC[C@H]3O[C@@H](N4C=NC5=C4N=CN=C5N)[C@H](OP(=O)([O-])[O-])[C@@H]3O)[C@@H](O)[C@H]2O)=C1
- erythromycin C (MNXM732481; chebi:64258), C36H66NO13, charge 1, SMILES CC[C@H]1OC(=O)[C@H](C)[C@@H](O[C@H]2C[C@@](C)(O)[C@@H](O)[C@H](C)O2)[C@H](C)[C@@H](O[C@@H]2O[C@H](C)C[C@H]([NH+](C)C)[C@H]2O)[C@](C)(O)C[C@@H](C)C(=O)[C@H](C)[C@@H](O)[C@]1(C)O
- H2O (WATER; mnx:WATER), H2O, charge 0, SMILES [H]O[H]
EC numbers: 1.14.13.154 (erythromycin 12 hydroxylase)

The same reaction in each source database:
- KEGG R05522 (erythromycin-D,NADPH:oxygen oxidoreductase (12-hydroxylating)): Erythromycin D + NADPH + H+ + Oxygen <=> Erythromycin C + NADP+ + H2O
- MetaCyc RXN-12925: erythromycin D + dioxygen + NADPH + H+ => erythromycin C + H2O + NADP+
- Rhea 32631: erythromycin D + NADPH + O2 + H(+) = erythromycin C + NADP(+) + H2O
- ModelSEED rxn39504 (erythromycin-D,NADPH:oxygen oxidoreductase (12-hydroxylating)): NADPH + O2 + H+ + Erythromycin D = H2O + NADP + Erythromycin C
